Mosquito immune signaling and RNAi pathways
Mosquito Immunity against Arboviruses. Shuzhen Sim, et al. Viruses. 2014 Nov;6(11):4479-4504. PMC4246235, F1

Mosquito immune signaling and RNAi pathways. In Toll pathway signaling, detection of pathogen-derived ligands by pattern recognition receptors (PRRs) such as PGRP-SA and -SD triggers proteolytic cleavage of the cytokine Späetzle, which binds to and activates the Toll receptor. This triggers signaling through the adaptor proteins MyD88, Tube, and Pelle, resulting in the phosphorylation and degradation of Cactus, a negative regulator which binds to and sequesters the Rel1 transcription factor in the cytoplasm. Cactus degradation allows Rel1 translocation to the nucleus to activate transcription of Toll-pathway regulated genes. The IMD pathway is activated by ligand binding to PGRP-LCs and -LEs. This triggers signaling through IMD and various caspases and kinases, leading to a functional split in the pathway. One branch triggers JNK signaling to activate the transcription factor AP1, while the other results in the phosphorylation of the Rel2 transcription factor and its subsequent DREDD-mediated cleavage. Activated Rel2 translocates to the nucleus to activate IMD-regulated transcription. The JAK-STAT pathway is triggered by Unpaired (Upd) binding to the receptor Dome, activating the receptor-associated Hop Janus kinases, which phosphorylate each other and subsequently recruit and phosphorylate the STAT transcription factor. Phosphorylated STATs dimerize and translocate to the nucleus to activate JAK-STAT-regulated transcription. The exogenous siRNA pathway is activated when virus-derived long dsRNA is recognized and cleaved by Dcr2 into siRNAs, usually 21 bp in length. siRNAs are loaded onto the multi-protein RISC complex, which degrades one strand of the duplex and uses the other for targeted degradation of complementary single stranded viral RNA. Sensing of viral dsRNA by Dcr2 also activates TRAF, leading to Rel2 cleavage and activation via a distinct pathway. Rel2 activates transcription of Vago, a secreted peptide which subsequently triggers JAK-STAT pathway signaling. Please refer to the text for more details.
